Drug: Cefotaxime (INN)
KEGG drug D07647

## Properties
Formula: C16H17N5O7S2
Exact mass: 455.0569
Mol weight: 455.47

## Efficacy
Antibacterial, Cell wall biosynthesis inhibitor

## Targets
penicillin binding protein

## Pathways of the targets
Peptidoglycan biosynthesis (ko00550)

## Class
Antibacterial
DG01710  beta-Lactam antibiotic
DG01714  Cephalosporin skeleton group
DG01488  Cephem
DG01776  Third-generation cephalosporin
DG01804  Oxyimino beta-lactam

## Classification
Anatomical Therapeutic Chemical (ATC) classification > J ANTIINFECTIVES FOR SYSTEMIC USE > J01 ANTIBACTERIALS FOR SYSTEMIC USE > J01D OTHER BETA-LACTAM ANTIBACTERIALS > J01DD Third-generation cephalosporins > J01DD01 Cefotaxime
Drug groups > Antibacterial > DG01710  beta-Lactam antibiotic > DG01714  Cephalosporin skeleton group > DG01488  Cephem > DG00570  Cefotaxime
Drug groups > Antibacterial > DG01776  Third-generation cephalosporin > DG00570  Cefotaxime
Drug groups > Antibacterial > DG01804  Oxyimino beta-lactam > DG00570  Cefotaxime
Antimicrobials > Antibacterials > Cell wall biosynthesis inhibitor, beta-lactam > Third-generation cephalosporin

## Comment
Same as: C06885
ATC code: J01DD01
Chemical structure group: DG00570
Product (DG00570): D00919<JP/US>

## Cross-references
CAS: 63527-52-6
PubChem: 51091951
PDB-CCD: CE3[PDBj]
LigandBox: D07647
NIKKAJI: J18.743G
